Npr2 mouse PMID:32394795
GO-CAM causal activity model. Organism: Mus musculus.
Gene products: Npr2

Activities:
1. activity of Npr2 [mutant phenotype: PMID 32394795]
   part of: blood vessel remodeling [PMID 32394795]

2. activity of Npr2 [mutant phenotype: PMID 32394795]
   part of: vasculogenesis [PMID 32394795]

3. activity of Npr2 [mutant phenotype: PMID 32394795]
   part of: vascular wound healing [PMID 32394795]